PIK3R5: pathway-derived functional interactions
Reactome functional interaction network. Organism: Homo sapiens.

- PIK3R5 is acted on by [activation, same complex, shared input] ICOS.
- PIK3R5 is acted on by [activation] ICOSLG, IL1RAP, IL1RL1, IL33, IRAK1, IRAK4, MYD88, TRAF6.
- PIK3R5 is acted on by [expression control] CEBPB.
- PIK3R5 is functionally linked, without direction, to [same complex, shared input] CD28, CD80, CD86, EPO, EPOR, FYN, GAB1, GNB1, GNB2, GNB3, GNB4, GNB5, GNG2, GNGT1, GNGT2, IRS2, JAK2, LCK, LYN.
- PIK3R5 is functionally linked, without direction, to [same complex] PIK3CG.